EC 1.7.7.1: ferredoxin-nitrite reductase (BRENDA) (part 1 of 3)
Synonyms: aNiR, assimilatory NiR, assimilatory nitrite reductase, ferredoxin:nitrite oxidoreductase, ferredoxin:nitrite reductase, Nii1, nii3, nii4, NiR, nitrite reductase, NrfA, NrfH, reductase, ferredoxin-nitrite
KEGG pathways: Microbial metabolism in diverse environments; Nitrogen metabolism
MetaCyc pathways: alkylnitronates degradation; nitrate reduction II (assimilatory); nitrate reduction V (assimilatory); nitrate reduction VI (assimilatory)
BRENDA pathways: nitrate assimilation

Protein:
- Cucurbita pepo, Neopyropia yezoensis, Spinacia oleracea, Synechococcus elongatus PCC 7942 = FACHB-805, [Chlorella] fusca, Phormidium laminosum, Chlamydomonas reinhardtii, Anabaena cylindrica, Dunaliella tertiolecta, Oryza sativa, Symphytum officinale, Zea mays, Vigna angularis, Spirodela polyrhiza, Hordeum vulgare, Anabaena sp., cyanobacterium, Lotus japonicus, Cyberlindnera jadinii, Chlorolobion braunii, Nicotiana tabacum, Synechocystis sp., Haloferax mediterranei, Haloferax mediterranei DSM 1411, Arabidopsis thaliana [Guerrero 1981, Arizmendi 1990b, Romero 1988, Back 1988, Ide 1987, Romero 1987, Herrero 1986, Vega 1980, Matsui 1990, Ida 1986, Stein Privalle 1985, Ishiyama 1985b, Hucklesby 1976, Hirasawa 1979, Ida 1977, Zumft 1969, Hirasawa 1985, Ishiyama 1985c, Hirasawa-Soga 1981, Hirasawa-Soga 1982, Vega 1977, Zumft 1972, Ramirez 1966, Appenroth 1995, Aslam 1997]
- further papers [Bellissimo 1995, Curdt 2000, Datta 1999, Garcia-Sanchez 1997, Hirasawa 1998, Hirasawa 1994a, Hirasawa 1994b, Orea 2001, Pajuelo 1995, Sengupta 1996, Kuznetsova 2004a, Kuznetsova 2004b, Vigara 2002, Morot-Gaudry-Talarmain 2002, Swamy 2005, Ozawa 2006, Park 2012, Sakakibara 2012, Martínez-Espinosa 2001, Terauchi 2009, Costa-Broseta 2020]
- Mill. cv. Chibli F1; Solanum lycopersicum [Debouba 2006]
- barley; Hordeum vulgare [Ishiyama 1985b]
- bean; Vigna angularis [Ishiyama 1985a]
- cyanobacterium; Phormidium laminosum, Arthrospira platensis [Arizmendi 1990a, Yabuki 1985, Ishiyama 1985b]
- french bean; Phaseolus vulgaris [Ishiyama 1985b]
- leek; Allium tuberosum [Ishiyama 1985b]
- red bean; Vigna angularis [Ishiyama 1985b]
- rice; Oryza sativa [Ida 1989]
- spinach; Spinacia oleracea [Mikami 1989, Hirasawa 1993]
- sunflower; Helianthus annuus [Cabello 1998]
- tomato, 2 isoforms NiR 1 and NiR2; Solanum lycopersicum [Migge 1998]
- CHLRE_09g410750v5 (A8J4P1); Chlamydomonas reinhardtii [Hirasawa 2010]
- CYME_CMG021C (M1V771) (cf. EC 1.8.7.1, isoform SiRB); Cyanidioschyzon merolae 10D [Sekine 2017]
- CYME_CMJ117C (M1URK1), CYME_CMG021C (M1V771) (CYME_CMJ117C (M1URK1): cf. EC 1.8.7.1, isoform SiRA; CYME_CMG021C (M1V771): cf. EC 1.8.7.1, isoform SiRB); Cyanidioschyzon merolae [Sekine 2017]
- nii4 (Q76KA9), nii3 (Q76KB0) (nii4 (Q76KA9): isoform nii4; nii3 (Q76KB0): isoform nii3); Nicotiana tabacum [Nakano 2012]
- NIR (P05314) (spinach); Spinacia oleracea [Dose 1997]
- nirA (Q55366); Synechocystis sp. PCC 6803 [Terauchi 2009]
- nrfA (Q72EF3) (nrfA (Q72EF3): catalytic subunit NrfA); Desulfovibrio vulgaris [Todorovic 2012]

Reaction and mechanism:
- NH3 + 2 H2O + 3 oxidized ferredoxin = nitrite + 3 reduced ferredoxin + 7 H+ (mechanism); Synechococcus elongatus PCC 7942 = FACHB-805, Spinacia oleracea, [Chlorella] fusca, Cucurbita pepo, Neopyropia yezoensis, Anabaena cylindrica, Dunaliella tertiolecta [Guerrero 1981, Vega 1980]
- NH3 + 2 H2O + 3 oxidized ferredoxin = nitrite + 3 reduced ferredoxin + 7 H+ (sequential reaction scheme); Spinacia oleracea [Mikami 1989]

Natural substrates and products:
- nitrite + 6 reduced ferredoxin + 7 H+ -> NH3 + 2 H2O + 6 oxidized ferredoxin; Arabidopsis thaliana [Costa-Broseta 2020]
- nitrite + 6 reduced ferredoxin + 7 H+ -> NH3 + 2 H2O + 6 oxidized ferredoxin (assimilatory nitrite reductase); Haloferax mediterranei, Haloferax mediterranei DSM 1411 [Martínez-Espinosa 2001]
- nitrite + reduced ferredoxin -> ammonia + oxidized ferredoxin; Synechococcus elongatus PCC 7942 = FACHB-805, Spinacia oleracea, [Chlorella] fusca, Cucurbita pepo, Neopyropia yezoensis, Phormidium laminosum, Chlamydomonas reinhardtii [Guerrero 1981, Arizmendi 1990b, Romero 1988]
- nitrite + reduced ferredoxin -> ammonia + oxidized ferredoxin (second enzyme of photosynthetic nitrate-reducing system); Synechococcus elongatus PCC 7942 = FACHB-805, Spinacia oleracea, [Chlorella] fusca, Cucurbita pepo, Anabaena cylindrica, Dunaliella tertiolecta [Vega 1980]
- nitrite + reduced ferredoxin -> ammonia + oxidized ferredoxin (second step of nitrate assimilation); Spinacia oleracea, [Chlorella] fusca [Mikami 1989, Zumft 1969]
- nitrite + reduced ferredoxin -> NH3 + H2O + oxidized ferredoxin; Spinacia oleracea, Chlorolobion braunii [Kuznetsova 2004a, Kuznetsova 2004b, Vigara 2002]
- nitrite + reduced ferredoxin -> NH3 + H2O + oxidized ferredoxin (a severe suppression of nitrite reductase by antisense technology drastically reduces the growth and development of transformed tobacco plants); Nicotiana tabacum [Morot-Gaudry-Talarmain 2002]

Substrates and products:
- enzyme additionally shows activity of sulfite reductase, EC 1.8.7.1; Cyanidioschyzon merolae, Cyanidioschyzon merolae 10D [Sekine 2017]
- no activity with NADH as electron donor; Haloferax mediterranei, Haloferax mediterranei DSM 1411 [Martínez-Espinosa 2001]
- hydroxylamine + reduced ferredoxin -> NH3 + H2O + oxidized ferredoxin; Spinacia oleracea [Kuznetsova 2004b]
- hydroxylamine + reduced ferredoxin hydroxylamine can serve as an electron-accepting substrate for the enzyme and the product of hydroxylamine reduction is ammonia. Hydroxylamine, bound to the enzyme, can serve as a late intermediate during the reduction of nitrite to ammonia catalyzed by the enzyme; products: ammonia + H2O + oxidized ferredoxin; Chlamydomonas reinhardtii [Hirasawa 2010]
- NH3 + H2O + oxidized ferredoxin <=> nitrite + reduced ferredoxin + H+; Phormidium laminosum, Spinacia oleracea, Neopyropia yezoensis, Chlamydomonas reinhardtii, Arthrospira platensis, Chlorolobion braunii [Arizmendi 1990b, Mikami 1989, Back 1988, Ide 1987, Romero 1987, Yabuki 1985, Hirasawa-Soga 1981, Vigara 2002]
- nitrite + 6 reduced Fdx2 -> ammonia + 2 H2O + 6 oxidized Fdx2 (Fdx2 i.e. Chlamydomonas reinhardtii plant-type isoform ferredoxin 2); Synechocystis sp. PCC 6803 [Terauchi 2009]
- nitrite + 6 reduced Fdx2 -> ammonia + 2 H2O + 6 oxidized Fdx2 (Fdx2 i.e. Chlamydomonas reinhardtii plant-type isoform ferredoxin 2. Fdx2 is a more specific electron donor to NiR than ferredoxin); Chlamydomonas reinhardtii [Terauchi 2009]
- nitrite + 6 reduced ferredoxin + 7 H+ -> NH3 + 2 H2O + 6 oxidized ferredoxin; Cyanidioschyzon merolae, Cyanidioschyzon merolae 10D [Sekine 2017]
- nitrite + 6 reduced ferredoxin + 7 H+ -> NH3 + 2 H2O + 6 oxidized ferredoxin (ferredoxin is almost as efficient as methyl viologen as electron donor); Haloferax mediterranei, Haloferax mediterranei DSM 1411 [Martínez-Espinosa 2001]
- nitrite + 6 reduced ferredoxin -> ammonia + 2 H2O + 6 oxidized ferredoxin; Synechocystis sp., Chlamydomonas reinhardtii, Synechocystis sp. PCC 6803 [Sakakibara 2012, Terauchi 2009]
- nitrite + FADH2 -> NH3 + FAD + H2O (50% of maximum activity compared to reduced methyl viologen as electron donor); Haloferax mediterranei, Haloferax mediterranei DSM 1411 [Martínez-Espinosa 2001]
- nitrite + NADPH + H+ -> NH3 + NADP+ + H2O (10% of maximum activity compared to reduced methyl viologen as electron donor); Haloferax mediterranei [Martínez-Espinosa 2001]
- nitrite + NADPH + H+ <=> NH3 + NADP+ + H2O; Cyberlindnera jadinii [Sengupta 1996]
- nitrite + reduced 2,6-dichlorophenolindophenol -> NH3 + oxidized 2,6-dichlorophenolindophenol + H2O (less than 35% of maximum activity compared to reduced methyl viologen as electron donor); Haloferax mediterranei [Martínez-Espinosa 2001]
- nitrite + reduced ferredoxin -> ammonia + oxidized ferredoxin; Phormidium laminosum, Oryza sativa, Spinacia oleracea, Synechococcus elongatus PCC 7942 = FACHB-805, [Chlorella] fusca, Cucurbita pepo, Anabaena cylindrica, Dunaliella tertiolecta, Vigna angularis, Arthrospira platensis, Phaseolus vulgaris, Hordeum vulgare, Zea mays, Allium tuberosum, Symphytum officinale [Arizmendi 1990a, Ida 1989, Back 1988, Herrero 1986, Vega 1980, Matsui 1990, Ida 1986, Stein Privalle 1985, Ishiyama 1985a, Yabuki 1985, Ishiyama 1985b, Hirasawa 1979, Ida 1977, Hirasawa 1985, Ishiyama 1985c, Hirasawa-Soga 1982, Vega 1977, Bellissimo 1995]
- nitrite + reduced ferredoxin -> ammonia + oxidized ferredoxin (NADH); Phormidium laminosum [Arizmendi 1990b]
- nitrite + reduced ferredoxin -> ammonia + oxidized ferredoxin (NADH or NADPH can not serve as electron donors); [Chlorella] fusca [Zumft 1969]
- nitrite + reduced ferredoxin -> ammonia + oxidized ferredoxin (NADPH); Phormidium laminosum, Cyberlindnera jadinii [Arizmendi 1990b, Sengupta 1996]
- nitrite + reduced ferredoxin -> ammonia + oxidized ferredoxin (electrostatic interactions between ferredoxin and nitrite reductase play an important role in the reaction mechanism); Spinacia oleracea [Hirasawa 1994b]
- nitrite + reduced ferredoxin -> ammonia + oxidized ferredoxin (enzyme can also catalyze the reduction of hydroxylamine to ammonia, at lower rate); Spinacia oleracea, [Chlorella] fusca, Cucurbita pepo, Neopyropia yezoensis [Guerrero 1981, Hucklesby 1976, Zumft 1972]
- nitrite + reduced ferredoxin -> ammonia + oxidized ferredoxin (enzyme forms a covalent adduct with ferredoxin); Chlamydomonas reinhardtii [Garcia-Sanchez 1997]
- nitrite + reduced ferredoxin -> ammonia + oxidized ferredoxin (methyl viologen can serve as a less effective electron donor); Neopyropia yezoensis, Spinacia oleracea [Ide 1987, Hirasawa-Soga 1981]
- nitrite + reduced ferredoxin -> ammonia + oxidized ferredoxin (not: flavin); Phormidium laminosum [Arizmendi 1990b]
- nitrite + reduced ferredoxin -> ammonia + oxidized ferredoxin (other electron donor: benzyl viologen); Phormidium laminosum, Chlamydomonas reinhardtii [Arizmendi 1990b, Romero 1987]
- nitrite + reduced ferredoxin -> ammonia + oxidized ferredoxin (other electron donor: methyl viologen); Spinacia oleracea, [Chlorella] fusca, Cucurbita pepo, Neopyropia yezoensis, Phormidium laminosum, Chlamydomonas reinhardtii, Cyberlindnera jadinii [Guerrero 1981, Arizmendi 1990b, Mikami 1989, Romero 1988, Romero 1987, Zumft 1969, Zumft 1972, Ramirez 1966, Sengupta 1996]
- nitrite + reduced ferredoxin -> ammonia + oxidized ferredoxin (other electron donors: flavodoxin); Spinacia oleracea, [Chlorella] fusca, Cucurbita pepo, Neopyropia yezoensis, Phormidium laminosum [Guerrero 1981, Arizmendi 1990b]
- nitrite + reduced ferredoxin -> NH3 + H2O + oxidized ferredoxin; Nicotiana tabacum, Oryza sativa [Morot-Gaudry-Talarmain 2002, Ozawa 2006]
- nitrite + reduced ferredoxin -> NH3 + H2O + oxidized ferredoxin (electrons from ferredoxin are first transferred to the [4Fe-4S] cluster, then to the siroheme and finally to the substrate); Spinacia oleracea [Kuznetsova 2004a]
- nitrite + reduced methyl viologen -> NH3 + H2O + oxidized methyl viologen; Phormidium laminosum, Oryza sativa, Chlamydomonas reinhardtii, Arthrospira platensis, Spinacia oleracea, Cyberlindnera jadinii, Chlorolobion braunii, Nicotiana tabacum [Arizmendi 1990b, Ida 1989, Romero 1987, Yabuki 1985, Hirasawa 1993, Sengupta 1996, Vigara 2002, Nakano 2012]
- nitrite + reduced methyl viologen -> NH3 + H2O + oxidized methyl viologen (ferredoxin is almost as efficient as methyl viologen as electron donor); Haloferax mediterranei, Haloferax mediterranei DSM 1411 [Martínez-Espinosa 2001]
- nitrite + reduced phenazine methosulphate -> NH3 + oxidized phenazine methosulphate + H2O (less than 35% of maximum activity compared to reduced methyl viologen as electron donor); Haloferax mediterranei [Martínez-Espinosa 2001]
- presence of two separate one-electron redox couples with Em values of -255 mV and -390 mV, respcetively; products: (not stated); Chlamydomonas reinhardtii [Hirasawa 2010]

Cofactors:
- [4Fe-4S]-center; Nicotiana tabacum [Nakano 2012]
- iron-sulfur:siroheme cofactor; Spinacia oleracea [Swamy 2005]
- siroheme; Spinacia oleracea, Chlorolobion braunii [Hirasawa-Soga 1981, Bellissimo 1995, Hirasawa 1998, Hirasawa 1994b, Kuznetsova 2004a, Kuznetsova 2004b, Vigara 2002]
- siroheme (0.65 mol of siroheme per mol of enzyme); Chlamydomonas reinhardtii [Romero 1987]
- siroheme (0.93 mol siroheme per mol of enzyme); Spinacia oleracea [Ida 1986]
- siroheme (1 mol siroheme per mol of enzyme); Spinacia oleracea [Guerrero 1981, Vega 1980, Vega 1977]
- siroheme (2 mol of siroheme per mol of enzyme); Spinacia oleracea [Hirasawa-Soga 1982]
- siroheme (prosthetic group); Spinacia oleracea, Phormidium laminosum [Guerrero 1981, Arizmendi 1990b, Vega 1980, Ida 1986, Hirasawa-Soga 1982, Vega 1977]

Metals and ions:
- Fe (contains one siroheme and one [4Fe-4S] cluster); Spinacia oleracea [Kuznetsova 2004b]
- Fe (contains siroheme and Fe-S clusters); Chlorolobion braunii [Vigara 2002]
- Fe (enzyme contains siroheme and a [4Fe-4S] cluster); Spinacia oleracea [Kuznetsova 2004a]
- Iron; [Chlorella] fusca, Cucurbita pepo, Neopyropia yezoensis, Dunaliella tertiolecta, Spinacia oleracea, Anabaena sp. [Guerrero 1981, Vega 1980, Hirasawa-Soga 1982, Curdt 2000, Hirasawa 1994b]
- Iron (0.65 molecules of siroheme per enzyme molecule); Chlamydomonas reinhardtii [Romero 1987]
- Iron (2 atoms of iron probably bound in the chromophoric group); [Chlorella] fusca [Zumft 1972]
- Iron (4.8 Fe atoms per molecule of MW 63000, 0.93 mol siroheme per mol of enzyme); Spinacia oleracea [Ida 1986]
- Iron (7 mol of iron per 86000 MW protein); Spinacia oleracea [Hirasawa-Soga 1981]
- Iron (contains 2 mol of Fe per mol); Cucurbita pepo [Hucklesby 1976]
- Iron (contains about 2 mol of siroheme per mol of enzyme, 3 mol of iron per mol of enzyme (MW 61000), one in siroheme, one (Fe2-S2)); Spinacia oleracea [Vega 1977]
- Iron (enzyme contains 1 tetranuclear center (4Fe-4S) and 1 siroheme, minimum of 5 Fe atoms per active enzyme molecule); Spinacia oleracea [Guerrero 1981, Vega 1980]

Activators (+):
- no activation after treatment with 100 mM NaCl; Solanum lycopersicum [Debouba 2006]
- ascorbic acid (addition of ascorbic acid to a reconstituted system composed of nitrite reductase and ferredoxin proteins leads to reduction of nitrite at a rate nearly equal to that is obtainable with the NADPH/ferredoxin-NADPH-reductase/ferredoxin-nitrite reductase system); Synechocystis sp. [Park 2012]

Inhibitors (-):
- anti-glutamate synthase antibodies recognize nitrite reductase, but inhibit only ferredoxin-linked activity and not methyl viologen-linked activity; Chlamydomonas reinhardtii [Romero 1988]
- potassium chlorate and dithiothreitol are not effective inhibitors; Haloferax mediterranei [Martínez-Espinosa 2001]
- (NH4)2SO4 (slightly inhibitory); Spinacia oleracea [Hirasawa-Soga 1982]
- 4-hydroxymercuribenzoate; Haloferax mediterranei [Martínez-Espinosa 2001]
- 8-hydroxyquinoline (7% inhibition at 5 mM); [Chlorella] fusca [Zumft 1972]
- azide; Haloferax mediterranei [Martínez-Espinosa 2001]
- bathophenanthroline (slight); Phormidium laminosum [Arizmendi 1990b]
- CO; Chlamydomonas reinhardtii, [Chlorella] fusca [Romero 1987, Zumft 1972]
- CO (enzyme from higher plants and algae); [Chlorella] fusca, Cucurbita pepo, Neopyropia yezoensis, Spinacia oleracea [Guerrero 1981]
- CO (forms a complex with the reduced enzyme); Spinacia oleracea [Vega 1977]
- cyanide; [Chlorella] fusca, Cucurbita pepo, Neopyropia yezoensis, Spinacia oleracea, Haloferax mediterranei [Guerrero 1981, Zumft 1969, Martínez-Espinosa 2001]
- cyanide (1 mM); Spinacia oleracea [Ramirez 1966]
- cyanide (90% inhibition at 1 mM); [Chlorella] fusca [Zumft 1972]
- cyanide (92% inhibition at 0.1 mM); Phormidium laminosum [Arizmendi 1990b]
- cyanide (almost complete inhibition from 0.02 mM to 0.2 mM); Spinacia oleracea [Hirasawa-Soga 1982]
- cyanide (competitive inhibition with respect to nitrite); Spinacia oleracea [Vega 1977]
- EDTA; [Chlorella] fusca [Zumft 1972]
- hydroxylamine (34% inhibition at 10 mM); Phormidium laminosum [Arizmendi 1990b]
- Mersalyl; Cucurbita pepo [Guerrero 1981]
- Mersalyl (reversible by glutathione); Cucurbita pepo [Hucklesby 1976]
- N-acetylsuccinimide (loss of enzymatic activity when reduced ferredoxin serves as electron donor, but very little effect with methyl viologen as electron donor, ferredoxin protects the enzyme); Spinacia oleracea [Hirasawa 1993]
- N-acetylsuccinimide (specifically inhibits the ferredoxin binding ability of the enzyme by modifying lysine residues); Spinacia oleracea [Dose 1997]
- N-bromosuccinimide (incubation for 8 hours with 8-fold excess of NBS leads to 80% inhibition of the catalytic activity without effect on substrate binding or other enzyme activities, complex formation with ferredoxin protects the enzyme against inhibition); Spinacia oleracea [Hirasawa 1998]
- N-bromosuccinimide (incubation for 8 hours with 8-fold excess of NBS leads to 80% inhibition of the catalytic activity without effect on substrate binding or other enzyme activities, complex formation with ferredoxin protects the enzyme against inhibition; modifies tryptophane and cysteine residues, incubation for 8 hours with 8-fold excess of NBS leads to 50% inhibition of the catalytic activity, incubation for 16 hours with 8-fold excess of NBS leads to 80% inhibition of the catalytic activity); Spinacia oleracea [Hirasawa 1994a]
- N-ethylmaleimide (47% inhibition at 1 mM); Phormidium laminosum [Arizmendi 1990b]
- NaN3 (slight); Phormidium laminosum [Arizmendi 1990b]
- o-phenanthroline (15% inhibition at 5 mM); [Chlorella] fusca [Zumft 1972]
- p-chloromercuribenzoate; Cucurbita pepo, [Chlorella] fusca [Hucklesby 1976, Zumft 1969]
- p-chloromercuribenzoate (complete inhibition at 0.1 mM); [Chlorella] fusca [Zumft 1972]
- p-chloromercuribenzoate (nitrite partially protects the inhibition); Spinacia oleracea [Vega 1977]
- p-chloromercuribenzoate (not); Spinacia oleracea [Ramirez 1966]
- p-hydroxymercuribenzoate; Phormidium laminosum [Arizmendi 1990b]
- p-hydroxymercuribenzoate (enzyme from higher plants and eukaryotic algae inhibited, cyanobacterial enzyme not); [Chlorella] fusca, Cucurbita pepo, Neopyropia yezoensis, Spinacia oleracea [Guerrero 1981]
- Phenyl mercury acetate; Cucurbita pepo [Hucklesby 1976]
- Phenylglyoxal (inhibits the ability of the enzyme to form a high-affinity complex with ferredoxin by modifying arginine residues); Spinacia oleracea [Dose 1997]
- Phenylglyoxal (loss of enzymatic activity when reduced ferredoxin serves as electron donor, but very little effect with methyl viologen as electron donor, ferredoxin protects the enzyme); Spinacia oleracea [Hirasawa 1993]
- pyridoxal-5'-phosphate (75% inhibition of the enzyme with ferredoxin as electron donor after exposure to NaBH4, but no inhibition of the enzyme with methyl viologen as electron donor); Spinacia oleracea [Dose 1997]
- SO32- (24% inhibition at 10 mM); Phormidium laminosum [Arizmendi 1990b]
- sulfite; Haloferax mediterranei [Martínez-Espinosa 2001]

References:
[Guerrero 1981] Guerrero, M.G.; Vega, J.M.; Losada, M. The assimilatory nitrate-reducing system and its regulation (1981), Annu. Rev. Plant Physiol., 32, 169-204.
[Arizmendi 1990a] Arizmendi, J.M.; Serra, J.L. Composition of the ferredoxin-nitrite reductase from the cyanobacterium Phormidium laminosum (1990), Biochem. Soc. Trans., 18, 637-638.
[Arizmendi 1990b] Arizmendi, J.M.; Serra, J.L. Purification and some properties of the nitrite reductase from the cyanobacterium Phormidium laminosum (1990), Biochim. Biophys. Acta, 1040, 237-244.
[Ida 1989] Ida, S.; Iwagami, K.; Minobe, S. Purification and characterization of molecular and immunological properties of rice ferredoxin-nitrite reductase (1989), Agric. Biol. Chem., 53, 2777-2784.
[Mikami 1989] Mikami, B.; Ida, S. Spinach ferredoxin-nitrite reductase: characterization of catalytic activity and interaction of the enzyme with substrates (1989), J. Biochem., 105, 47-50.
[Romero 1988] Romero, L.C.; Gotor, C.; Marquez, A.J.; Forde, B.G.; Vega, J.M. Antigenic similarities between ferredoxin-dependent nitrite reductase and glutamate synthase from Chlamydomonas reinhardtii (1988), Biochim. Biophys. Acta, 957, 152-157.
[Back 1988] Back, E.; Burkhart, W.; Moyer, M.; Privalle, L.; Rothstein, S. Isolation of cDNA clones coding for spinach nitrite reductase: complete sequence and nitrate induction (1988), Mol. Gen. Genet., 212, 20-26.
[Ide 1987] Ide, T.; Tamura, G. Isolation and partial characterization of homogeneous nitrite reductase from a red alga, Porphyra yezoensis (1987), Agric. Biol. Chem., 51, 3391-3393.
[Romero 1987] Romero, L.C.; Galvan, F.; Vega, J.M. Purification and properties of the siroheme-containing ferredoxin-nitrite reductase from Chlamydomonas reinhardtii (1987), Biochim. Biophys. Acta, 914, 55-63.
[Herrero 1986] Herrero, A.; Guerrero, M.G. Regulation of nitrite reductase in the cyanobacterium Anacystis nidulans (1986), J. Gen. Microbiol., 132, 2463-2468.
[Vega 1980] Vega, J.M.; Cardenas, J.; Losada, M. Ferredoxin-nitrite reductase (1980), Methods Enzymol., 69, 255-270.
[Matsui 1990] Matsui, J.; Takeba, G.; Ida, S. Molecular cloning and partial amino acid sequence of rice ferredoxin-nitrite reductase (1990), Agric. Biol. Chem., 54, 3069-3071.
[Ida 1986] Ida, S.; Mikami, B. Spinach ferredoxin-nitrite reductase: a purification procedure and characterization of chemical properties (1986), Biochim. Biophys. Acta, 871, 167-176.
[Stein Privalle 1985] Stein Privalle, L.; Privalle, C.T.; Leonardy, N.J.; Kamin, H. Interactions between spinach ferredoxin-nitrite reductase and its substrates. Evidence for the specificity of ferredoxin (1985), J. Biol. Chem., 260, 14344-14350.
[Ishiyama 1985a] Ishiyama, Y.; Shinoda, I.; Fukushima, K.; Tamura, G. Some properties of ferredoxin-nitrite reductase from green shoots of bean and an immunological comparison with nitrite reductase from roots and etiolated shoots (1985), Plant Sci., 39, 89-95.
[Yabuki 1985] Yabuki, Y.; Mori, E.; Tamura, G. Nitrite reductase in the cyanobacterium Spirulina plantensis (1985), Agric. Biol. Chem., 49, 3061-3062.
[Ishiyama 1985b] Ishiyama, Y.; Shinoda, I.; Fukushima, K.; Tamura, G. Immunological comparison of nitrite reductase from different plant sources (1985), Agric. Biol. Chem., 49, 2225-2226.
[Hucklesby 1976] Hucklesby, D.P.; James, D.M.; Banwell, M.J.; Hewitt, E.J. Properties of nitrite reductase from Cucurbita pepo (1976), Phytochemistry, 15, 599-603.
[Hirasawa 1979] Hirasawa, M.; Tamura, G. Purification of ferredoxin-dependent nitrite reductase from spinach leaves (1979), Agric. Biol. Chem., 43, 659-661.
[Ida 1977] Ida, S. Purification to homogeneity of spinach nitrite reductase by ferredoxin-sepharose affinity chromatography (1977), J. Biochem., 82, 915-918.
[Zumft 1969] Zumft, W.G.; Paneque, A.; Aparicio, P.J.; Losada, M. Mechanism of nitrate reduction in Chlorella (1969), Biochem. Biophys. Res. Commun., 36, 980-986.
[Hirasawa 1985] Hirasawa, M.; Knaff, D.B. Interaction of ferredoxin-linked nitrite reductase with ferredoxin (1985), Biochim. Biophys. Acta, 830, 173-180.
[Ishiyama 1985c] Ishiyama, Y.; Tamura, G. Isolation and partial characterization of homogenous nitrite reductase from etiolated bean shoots (Phaseolus angularis W.F. Wight) (1985), Plant Sci. Lett., 37, 251-256.
[Hirasawa-Soga 1981] Hirasawa-Soga, M.; Tamura, G. Some properties of ferredoxin-nitrite reductase from Spinacia oleracea (1981), Agric. Biol. Chem., 45, 1615-1620.
[Hirasawa-Soga 1982] Hirasawa-Soga, M.; Horie, S.; Tamura, G. Further characterization of ferredoxin nitrite reductase and the relationship between the enzyme and methyl viologen-dependent nitrite reductase (1982), Agric. Biol. Chem., 46, 1319-1328.
[Vega 1977] Vega, J.M.; Kamin, H. Spinach nitrite reductase. Purification and properties of a siroheme-containing iron-sulfur enzyme (1977), J. Biol. Chem., 252, 896-909.
[Zumft 1972] Zumft, W.G. Ferredoxin:nitrite oxidoreductase from Chlorella. Purification and properties (1972), Biochim. Biophys. Acta, 276, 363-375.
[Ramirez 1966] Ramirez, J.M.; Del Campo, F.F.; Paneque, A.; Losada, M. Ferredoxin-nitrite reductase from spinach (1966), Biochim. Biophys. Acta, 118, 58-71.
[Appenroth 1995] Appenroth, K.J.; Oelmueller, R. Regulation of transcript level and nitrite reductase activity by phytochrome and nitrate in turions of Spirodela polyrhiza (1995), Physiol. Plant., 93, 272-278.
[Aslam 1997] Aslam, M.; Travis, R.L.; Rains, D.W.; Huffaker, R.C. Differential effect of ammonium on the induction of nitrate and nitrite reductase activities in roots of barley (Hordeum vulgare) seedlings (1997), Physiol. Plant., 101, 612-619.
[Bellissimo 1995] Bellissimo, D.B.; Privalle, L.S. Expression of spinach nitrite reductase in Escherichia coli: site-directed mutagenesis of predicted active site amino acids (1995), Arch. Biochem. Biophys., 323, 155-163.
[Cabello 1998] Cabello, P.; De La Haba, P.; Gonzalez-Fontes, A.; Maldonado, J.M. Induction of nitrate reductase, nitrite reductase, and glutamine synthetase isoforms in sunflower cotyledons as affected by nitrate, light, and plastid integrity (1998), Protoplasma, 201, 1-7.
[Curdt 2000] Curdt, I.; Singh, B.B.; Jakoby, M.; Hachtel, W.; Bohme, H. Identification of amino acid residues of nitrite reductase from Anabaena sp. PCC 7120 involved in ferredoxin binding (2000), Biochim. Biophys. Acta, 1543, 60-68.
[Datta 1999] Datta, R.; Sharma, R. Temporal and spatial regulation of nitrate reductase and nitrite reductase in greening maize leaves (1999), Plant Sci., 144, 77-83.
[Dose 1997] Dose, M.M.; Hirasawa, M.; Kleis-Sanfrancisco, S.; Lew, E.L.; Knaff, D.B. The ferredoxin-binding site of ferredoxin:nitrite oxidoreductase. Differential chemical modification of the free enzyme and its complex with ferredoxin (1997), Plant Physiol., 114, 1047-1053.
[Garcia-Sanchez 1997] Garcia-Sanchez, M.I.; Gotor, C.; Jacquot, E.P.; Stein, M.; Suzuki, A.; Vega, J.M. Critical residues of Chlamydomonas reinhardtii ferredoxin for interaction with nitrite reductase and glutamate synthase revealed by site-directed mutagenesis (1997), Eur. J. Biochem., 250, 364-368.
[Hirasawa 1993] Hirasawa, M.; de Best, J.H.; Knaff, D.B. The effect of lysine- and arginine-modifying reagents on spinach ferredoxin:nitrite oxidoreductase (1993), Biochim. Biophys. Acta, 1140, 304-312.
[Hirasawa 1998] Hirasawa, M.; Dose, M.M.; Kleis-SanFrancisco, S.; Hurley, J.K.; Tollin, G.; Knaff, D.B. A conserved tryptophan at the ferredoxin-binding site of ferredoxin:nitrite oxidoreductase (1998), Arch. Biochem. Biophys., 354, 95-101.
[Hirasawa 1994a] Hirasawa, M.; Proske, P.A.; Knaff, D.B. The role of tryptophan in the reaction catalyzed by spinach ferredoxin-dependent nitrite reductase (1994), Biochim. Biophys. Acta, 1187, 80-88.
[Hirasawa 1994b] Hirasawa, M.; Tollin, G.; Salamon, Z.; Knaff, D.B. Transient kinetic and oxidation-reduction studies of spinach ferredoxin:nitrite oxidoreductase (1994), Biochim. Biophys. Acta, 1185, 336-345.
[Migge 1998] Migge, A.; Carrayol, E.; Hirel, B.; Lohmann, M.; Meya, G.; Becker, T.W. Two nitrite reductase isoforms are present in tomato cotyledons and are regulated differently by UV-A or UV-B light and during plant development (1998), Planta, 207, 229-234.
[Orea 2001] Orea, A.; Pajuelo, P.; Pajuelo, E.; Marquez, A.J.; Romero, J.M. Characterisation and expression studies of a root cDNA encoding for ferredoxin-nitrite reductase from Lotus japonicus (2001), Physiol. Plant., 113, 193-202.
[Pajuelo 1995] Pajuelo, E.; Pajuelo, P.; Clemente, M.T.; Marquez, A.J. Regulation of the expression of ferredoxin-nitrite reductase in synchronous cultures of Chlamydomonas reinhardtii (1995), Biochim. Biophys. Acta, 1249, 72-78.
[Sengupta 1996] Sengupta, S.; Shaila, M.S.; Rao, G.R. Purification and characterization of assimilatory nitrite reductase from Candida utilis (1996), Biochem. J., 317, 147-155.
[Kuznetsova 2004a] Kuznetsova, S.; Knaff, D.B.; Hirasawa, M.; Setif, P.; Mattioli, T.A. Reactions of spinach nitrite reductase with its substrate, nitrite, and a putative intermediate, hydroxylamine (2004), Biochemistry, 43, 10765-10774.
[Kuznetsova 2004b] Kuznetsova, S.; Knaff, D.B.; Hirasawa, M.; Lagoutte, B.; Setif, P. Mechanism of spinach chloroplast ferredoxin-dependent nitrite reductase: spectroscopic evidence for intermediate states (2004), Biochemistry, 43, 510-517.
[Vigara 2002] Vigara, J.; Garcia-Sanchez, M.I.; Garbayo, I.; Vilchez, C.; Vega, J.M. Purification and characterization of ferredoxin-nitrite reductase from the eukaryotic microalga Monoraphidium braunii (2002), Plant Physiol. Biochem., 40, 401-405.
[Morot-Gaudry-Talarmain 2002] Morot-Gaudry-Talarmain, Y.; Rockel, P.; Moureaux, T.; Quillere, I.; Leydecker, M.T.; Kaiser, W.M.; Morot-Gaudry, J.F. Nitrite accumulation and nitric oxide emission in relation to cellular signaling in nitrite reductase antisense tobacco (2002), Planta, 215, 708-715.
[Swamy 2005] Swamy, U.; Wang, M.; Tripathy, J.N.; Kim, S.K.; Hirasawa, M.; Knaff, D.B.; Allen, J.P. Structure of spinach nitrite reductase: implications for multi-electron reactions by the iron-sulfur:siroheme cofactor (2005), Biochemistry, 44, 16054-16063.
[Debouba 2006] Debouba, M.; Gouia, H.; Valadier, M.H.; Ghorbel, M.H.; Suzuki, A. Salinity-induced tissue-specific diurnal changes in nitrogen assimilatory enzymes in tomato seedlings grown under high or low nitrate medium (2006), Plant Physiol. Biochem., 44, 409-419.
[Ozawa 2006] Ozawa, K.; Kawahigashi, H. Positional cloning of the nitrite reductase gene associated with good growth and regeneration ability of calli and establishment of a new selection system for Agrobacterium-mediated transformation in rice (Oryza sativa L.) (2006), Plant Sci., 170, 384-393.
[Park 2012] Park, Y.; Seo, B. Electron donation from ascorbic acid to nitrite reductase via ferredoxin in a reconstituted system (2012), Hortic. Environ. Biotechnol., 53, 539-543.
[Sakakibara 2012] Sakakibara, Y.; Kimura, H.; Iwamura, A.; Saitoh, T.; Ikegami, T.; Kurisu, G.; Hase, T. A new structural insight into differential interaction of cyanobacterial and plant ferredoxins with nitrite reductase as revealed by NMR and X-ray crystallographic studies (2012), J. Biochem., 151, 483-492.
[Todorovic 2012] Todorovic, S.; Rodrigues, M.; Matos, D.; Pereira, I. Redox properties of lysine- and methionine-coordinated hemes ensure downhill electron transfer in NrfH 2A 4 nitrite reductase (2012), J. Phys. Chem. B, 116, 5637-5643.
[Hirasawa 2010] Hirasawa, M.; Tripathy, J.; Sommer, F.; Somasundaram, R.; Chung, J.; Nestander, M.; Kruthiventi, M.; Zabet-Moghaddam, M.; Johnson, M.; Merchant, S.; Allen, J.; Knaff, D. Enzymatic properties of the ferredoxin-dependent nitrite reductase from Chlamydomonas reinhardtii. Evidence for hydroxylamine as a late intermediate in ammonia production (2010), Photosynth. Res., 103, 67-77.
[Nakano 2012] Nakano, S.; Takahashi, M.; Sakamoto, A.; Morikawa, H.; Katayanagi, K. Structure-function relationship of assimilatory nitrite reductases from the leaf and root of tobacco based on high-resolution structures (2012), Protein Sci., 21, 383-395.
[Martínez-Espinosa 2001] Martínez-Espinosa, R.M.; Marhuenda-Egea, F.C.; Bonete, M.J. Purification and characterisation of a possible assimilatory nitrite reductase from the halophile archaeon Haloferax mediterranei (2001), FEMS Microbiol. Lett., 196, 113-118.
[Sekine 2017] Sekine, K.; Moriyama, T.; Kim, J.; Hase, T.; Sato, N. Characterization of two ferredoxin-dependent sulfite reductases having different substrate specificity in the red alga Cyanidioschyzon merolae (2017), J. Biochem., 162, 37-43 .
[Terauchi 2009] Terauchi, A.M.; Lu, S.-F.; Zaffagnini, M.; Tappa, S.; Hirasawa, M.; Tripathy, J.N.; Knaff, D.B.; Farmer, P.J.; Lemaire, S.D.; Hase, T.; Merchant, S.S. Pattern of expression and substrate specificity of chloroplast ferredoxins from Chlamydomonas reinhardtii (2009), J. Biol. Chem., 284, 25867-25878 .
[Costa-Broseta 2020] Costa-Broseta, A.; Castillo, M.; Leon, J. Nitrite reductase 1 is a target of nitric oxide-mediated post-translational modifications and controls nitrogen flux and growth in Arabidopsis (2020), Int. J. Mol. Sci., 21, 7270 .